Pathway figure: IPA networks among deregulated miRNAs in SEVs from ALS (a), FTD (b), PD (c)
Paper: Different miRNA Profiles in Plasma Derived Small and Large Extracellular Vesicles from Patients with Neurodegenerative Diseases. Daisy Sproviero, et al. Int J Mol Sci. 2021 Mar;22(5):2737. PMC7962970, F4

Caption: IPA networks among deregulated miRNAs in SEVs from ALS (a), FTD (b), PD (c). For ALS miRNAs involvement in regulation of DDX58/IFIH1, through miR31-5p and miR615-5p (a); for FTD IL1F10 and TLR10 regulation by miR146a-5p (b); for PD, regulation of GRIA1, Glutamate receptors, by miR-132-3p, involvement of JAG1 and TNF regulated by miR-34 (c). Pink color indicates activation while green color indicate suppression. No pathway could be calculated for AD disease for the few miRNAs targets. FTD = Fronto-Temporal Dementia; ALS = Amyotrophic Lateral Sclerosis; PD = Parkinson Disease; CTRs = controls; SEVs = small extracellular vesicles.
